Didanosine Action Pathway (SMP0000739, PW000716)

Organism: Homo sapiens
Category: Drug Action

Description:
Didanosine (ddl) can be metabolized into dideoxyadenosine triphosphate (ddATP) by series of reaction. Dideoxyadenosine triphosphate can bind and inhibit HIV reverse transcriptase enzyme competitively against natural dATP. Dideoxyadenosine triphosphate will terminate the viral DNA chain to make it missing 3'-OH group so that formation of 5' to 3' phosphodiester could be prevented, which 5' to 3' phosphodiester is required for DNA chain elongation and result in terminated DNA growth.

Metabolites:
Adenosine monophosphate; Adenosine triphosphate; Didanosine; Dideoxyadenosine Triphosphate; Pyrophosphate

Reactions and transport:
1. Adenosine triphosphate => Pyrophosphate + Adenosine monophosphate; in Nucleus
2. Didanosine => Dideoxyadenosine Triphosphate